Left side:
- UTP [UTP(4−)] (inside): CHEBI:46398; formula C9H11N2O15P3, charge -4; SMILES O=c1ccn([C@@H]2O[C@H](COP(=O)([O-])OP(=O)([O-])OP(=O)([O-])[O-])[C@@H](O)[C@H]2O)c(=O)[nH]1
- UDP [UDP(3−)] (outside): CHEBI:58223; formula C9H11N2O12P2, charge -3; SMILES O=c1ccn([C@@H]2O[C@H](COP(=O)([O-])OP(=O)([O-])[O-])[C@@H](O)[C@H]2O)c(=O)[nH]1
Right side:
- UTP [UTP(4−)] (outside): CHEBI:46398; formula C9H11N2O15P3, charge -4; SMILES O=c1ccn([C@@H]2O[C@H](COP(=O)([O-])OP(=O)([O-])OP(=O)([O-])[O-])[C@@H](O)[C@H]2O)c(=O)[nH]1
- UDP [UDP(3−)] (inside): CHEBI:58223; formula C9H11N2O12P2, charge -3; SMILES O=c1ccn([C@@H]2O[C@H](COP(=O)([O-])OP(=O)([O-])[O-])[C@@H](O)[C@H]2O)c(=O)[nH]1
Reaction SMILES (left to right): O=C1C=CN([C@@H]2O[C@H](COP(=O)([O-])OP(=O)([O-])OP(=O)([O-])[O-])[C@@H](O)[C@H]2O)C(=O)N1.O=C1C=CN([C@@H]2O[C@H](COP(=O)([O-])OP(=O)([O-])[O-])[C@@H](O)[C@H]2O)C(=O)N1>>O=C1C=CN([C@@H]2O[C@H](COP(=O)([O-])OP(=O)([O-])OP(=O)([O-])[O-])[C@@H](O)[C@H]2O)C(=O)N1.O=C1C=CN([C@@H]2O[C@H](COP(=O)([O-])OP(=O)([O-])[O-])[C@@H](O)[C@H]2O)C(=O)N1
Status: approved, transport across a membrane, chemically balanced.

Enzymes curated in Swiss-Prot (3 proteins, 3 organisms):
- Homo sapiens (Human): SLC25A33, Solute carrier family 25 member 33 (Q9BSK2; experimental; PMID:25320081)
- Bos taurus (Bovine): SLC25A33, Solute carrier family 25 member 33 (Q1LZB3; by similarity)
- Mus musculus (Mouse): Slc25a33, Solute carrier family 25 member 33 (Q3TZX3; by similarity)

Literature: PMID:25320081

These participants make up RHEA:73515: UTP(in) + UDP(out) = UTP(out) + UDP(in)
